Caption: An increased on-rate of autophagy occurs in response to stress signals, resulting in increased autophagosomal and autolysosomal accumulation and successful execution of the adaptive physiological functions of autophagy. In certain disease states or upon treatment with lysosomal inhibitors, there is a reduced off-rate resulting in impaired lysosomal degradation of autophagosomes. This results in increased autophagosomal accumulation and adverse pathophysiological consequences related to unsuccessful completion of the autophagy pathway. A decreased on-rate is observed if signaling activation of autophagy is defective or mutations are present in ATG genes. This results in decreased autophagosomal accumulation, the accumulation of protein aggregates and damaged organelles, and pathophysiological consequences related to deficient protein and organelle turnover. The physiological and pathophysiological consequences listed for “increased on-rate,” “reduced off-rate,” and “decreased on-rate” are based on knockout studies of the ATG genes in model organisms.
Paper: Autophagy in the Pathogenesis of Disease. Beth Levine, et al. Cell. ;132(1):27-42. PMC2696814, F2
Pathway figure: Autophagy in the Pathogenesis of Disease
